Pirlindole
KEGG drug group DG01277

## Class
- Neuropsychiatric agent
- DG01568  MAO inhibitor
- DG01558  Monoamine oxidase A inhibitor

## Members
- D08392  Pirlindole (INN)
- D08393  Pirlindole hydrochloride
